PTGES (Homo sapiens): relations recorded in Recon X
The pairs below are inferred automatically from reactions and complexes. Any citations are for those, not for the pair itself.

PTGES catalyses a step that follows the step catalysed by HPGDS [PMID 9065498, 9353279, 11847219]; PTGDS [PMID 9065498, 9353279, 11847219]; PTGIS [PMID 2120373, 2491846, 11847219]; PTGS1 [PMID 1907252, 10922363, 11847219, 14511332]; PTGS2 [PMID 1907252, 10922363, 11847219, 14511332, 16373578].
PTGES catalyses a step that precedes the step catalysed by HPGDS [PMID 9065498, 9353279, 11847219]; PTGDS [PMID 9065498, 9353279, 11847219]; PTGIS [PMID 2120373, 2491846, 11847219].
PTGES controls consumption of prostaglandin E2(1-) [PMID 11847219]; prostaglandin H2(1-) [PMID 10922363, 11847219].
PTGES controls production of prostaglandin E2(1-) [PMID 10922363, 11847219]; prostaglandin H2(1-) [PMID 11847219].